Olfr43 (MGI:MGI:1333770)
GO-CAM causal activity model. Organism: Mus musculus.

Annotated activities:
- Or1a1b acts causally upstream of or within sensory perception of smell [sequence orthology: PMID 14611657]
- Or1a1b acts causally upstream of or within G protein-coupled receptor signaling pathway [sequence orthology: PMID 14611657]
- Or1a1b has olfactory receptor activity [sequence orthology: PMID 14611657]
Other statements:
- Or1a1b (located in membrane) [sequence orthology: PMID 14611657]